microRNA: mmu-miR-23b-5p
Species: Mus musculus
Database: miRTarBase
Content: experimentally tested microRNA to target interactions; genes are those of the organism named

Repressed targets with strong evidence (1):
- Smad3 (SMAD family member 3): Luciferase reporter assay; PMID 26961602
